Pathway: 4-amino-4-deoxy-beta-L-arabinose-lipid A biosynthesis
Organism: Yersinia pestis bv. Antiqua (strain Antiqua)

Class: Lipopolysaccharide metabolism

Member: Undecaprenyl phosphate-alpha-4-amino-4-deoxy-L-arabinose arabinosyl transferase, gene arnT (YPA_1762), UniProt Q1C744, EC 2.4.2.43
  4-amino-4-deoxy-alpha-L-arabinopyranosyl di-trans,octa-cis-undecaprenyl phosphate + lipid IVA = lipid IIA + di-trans,octa-cis-undecaprenyl phosphate.
  Location: Cell inner membrane; Multi-pass membrane protein
  Function: Catalyzes the transfer of the L-Ara4N moiety of the glycolipid undecaprenyl phosphate-alpha-L-Ara4N to lipid A. The modified arabinose is attached to lipid A and is required for resistance to polymyxin and cationic antimicrobial peptides.
  Evidence for the pathway: by sequence model
